Hedgehog signaling pathway in vertebrates — with hedgehog ligand
Hedgehog signaling pathway: A novel target for cancer therapy: Vismodegib, a promising therapeutic option in treatment of basal cell carcinomas. Afroz Abidi. Indian J Pharmacol. 2014 Jan-Feb;46(1):3-12. PMC3912804, F1b

Possible Mus musculus genes, matched automatically to the figure's text: Smo, su, It, Sufu
